A drug

Properties
  Formula: C22H14F3N2O7S. C5H14NO
  Exact mass: 611.1549
  Mol weight: 611.59

Efficacy
  Anti-endometriosis, Gonadotropin-releasing hormone receptor antagonist

Targets
  GNRHR

Pathways of the targets
  GnRH signaling pathway (hsa04912)

Name of this drug: Linzagolix choline (JAN/USAN)
KEGG drug D11609

Classification
  Anatomical Therapeutic Chemical (ATC) classification > H SYSTEMIC HORMONAL PREPARATIONS, EXCL. SEX HORMONES AND INSULINS > H01 PITUITARY AND HYPOTHALAMIC HORMONES AND ANALOGUES > H01C HYPOTHALAMIC HORMONES > H01CC Anti-gonadotropin-releasing hormones > H01CC04 Linzagolix
  Target-based classification of drugs > G Protein-coupled receptors > Rhodopsin family > Gonadotropin-releasing hormone > GNRHR

Comment
  Treatment of endometriosis pain and uterine myoma-associated heavy menstrual bleeding
  ATC code: H01CC04
  Chemical structure group: DG03061

Cross-references
  CAS: 1321816-57-2
  PubChem: 405226476
